MVK: pathway-derived functional interactions
Reactome functional interaction network. Organism: Homo sapiens.

MVK is acted on by [expression control] SREBF1, SREBF2.